2-[(3S)-3-carboxy-3-(methylamino)propyl]-L-histidyl-[translation elongation factor 2] (cpd41830) in ModelSEED biochemistry

Formed in:
- S-Adenosyl-L-methionine + 2-[(3S)-amino-3-carboxypropyl]-L-histidyl-[translation elongation factor 2] <=> S-Adenosyl-homocysteine + H+ + 2-[(3S)-3-carboxy-3-(methylamino)propyl]-L-histidyl-[translation elongation factor 2] (rxn50504)
Consumed in:
- S-Adenosyl-L-methionine + 2-[(3S)-3-carboxy-3-(methylamino)propyl]-L-histidyl-[translation elongation factor 2] <=> S-Adenosyl-homocysteine + H+ + 2-[(3S)-3-carboxy-3-(dimethylamino)propyl]-L-histidyl-[translation elongation factor 2] (rxn50505)